pth4 (ZFIN:ZDB-GENE-180611-1)
GO-CAM causal activity model. Organism: Danio rerio.

Annotated activities:
- pth4 acts causally upstream of or within regulation of bone mineralization [mutant phenotype: PMID 28148780]